PARP3 (poly (ADP-ribose) polymerase family, member 3)
Signalling relations curated in SPIKE. Organism: Homo sapiens.

- Interacts with: H2BC3 (Y2H) [PMID 17145710]; H3C14 (Y2H) [PMID 17145710, 17353931]; PLEKHM2 (Y2H) [PMID 16169070]; H2BC21 (IP) [PMID 17353931]; MTHFD2 (IP) [PMID 17353931]; RPA3 (Y2H) [PMID 17145710, 17353931]